ULBP3-KLRK1-HCST complex
Homo sapiens, CORUM

The ULBPs and the MICs share the property of binding to the NKG2D/DAP10 receptor and provide a positive signal for NK cell activation and cytotoxicity that can override the negative signal mediated by MHC class I/KIR engagement.

Functions: immune response
Purification: affinity chromatography technology
Reference: PMID 11239445

Subunits (3):
- HCST (hematopoietic cell signal transducer): Hematopoietic cell signal transducer
- KLRK1 (killer cell lectin like receptor K1): NKG2-D type II integral membrane protein
- ULBP3 (UL16 binding protein 3): UL16-binding protein 3
